PHGDH (phosphoglycerate dehydrogenase)
Signalling relations curated in SPIKE. Organism: Homo sapiens.

Interacts with: PSMA3 (IP) [PMID 16713569]; PRKAB1 (IP) [PMID 17353931]; IKBKE (IP) [PMID 17353931]; APTX (IP) [PMID 16713569]; MAP3K3 (Y2H) [PMID 14743216, 17145710]; TNFRSF1B (Y2H) [PMID 14743216, 17145710]; TRAF6 (IP) [PMID 17353931]; HLA-B (IP) [PMID 17353931]; GRB2 (Y2H) [PMID 17145710]; DNAJA3 (IP) [PMID 16713569]